Increase, Hyperplasia (urothelial) leads to Increase, Adenomas/carcinomas (urothelial)
Key event relationship 798, AOP-Wiki
Upstream event: Increase, Hyperplasia (urothelial)
Downstream event: Increase, Adenomas/carcinomas (urothelial)

Part of:
- Urinary bladder calculi leading to urothelial papillomas and carcinomas (in mouse and rat) (AOP 121)